One subsystem of Curated model of A. baumannii ATCC 19606 (BioModels MODEL2406250008), a genome-scale metabolic model of Acinetobacter baumannii ATCC 19606 = CIP 70.34 = JCM 6841: 2 reactions and 8 genes.

1. synthesis of tetradecanoyl-[acyl-carrier protein], EC 1.1.1.100, 1.3.1.9, 2.3.1.41, 2.3.1.180, 4.2.1.-
   Acetyl-[acyl-carrier protein] + 6 Malonyl-[acyl-carrier protein] + 12 NADPH -> 12 NADP+ + Tetradecanoyl-[acp] + 6 CO2 + 6 Acyl-carrier protein  (cytoplasm)
   Genes: PROKKA_03462 and PROKKA_00604 and (PROKKA_03267 or PROKKA_02588 or PROKKA_02772 or PROKKA_00377) and PROKKA_00091 and PROKKA_02657

2. synthesis of pentadecanoyl-[acyl-carrier protein], EC 1.1.1.100, 1.3.1.9, 2.3.1.41, 2.3.1.180, 4.2.1.-
   Propanoyl-[acyl-carrier protein] + 6 Malonyl-[acyl-carrier protein] + 12 NADPH -> 12 NADP+ + Pentadecanoyl-[acyl-carrier protein] + 6 CO2 + 6 Acyl-carrier protein  (cytoplasm)
   Genes: PROKKA_03462 and PROKKA_00604 and (PROKKA_03267 or PROKKA_02588 or PROKKA_02772 or PROKKA_00377) and PROKKA_00091 and PROKKA_02657

Subsystem: Fatty acid biosynthesis (pentadecanoic acid